Organism: Escherichia coli K-12
Assembly: Heteroheptamer

Components:
- tonB (Protein TonB, UniProt P02929), 1 copy
- btuB (Vitamin B12 transporter BtuB, UniProt P06129), 1 copy
- exbB (Biopolymer transport protein ExbB, UniProt P0ABU7), 4 copies
- exbD (Biopolymer transport protein ExbD, UniProt P0ABV2), 1 copy

PDB structures: 2gsk, 5sv1
Evidence: biological system reconstruction evidence based on inference from background scientific knowledge used in manual assertion (ECO:0005547)
References: PMID 25802296, PMID 16741124, PMID 20420522

Complex: Cobalamin outer membrane transporter complex
Complex Portal accession: CPX-1083
Also called: Colicin A import system complex; Vitamin B12 outer membrane transporter complex

A member of the TonB-dependent transporter family (TBDTs) which binds and then transports cobalamine (vitamin B12) across the outer membrane. TBDTs are energy-dependent gated channels that usually transport large metal complexes which cannot fit through porins, and are too scarce to enter by mass-action-driven transport. Energy-dependent uptake through TBDTs requires interaction with tonB in complex with exbB and exbD in the inner membrane, ExbBD. tonB undergoes rapid energized movement driven by ExbBD which harvest the electrochemical force from the electrochemical proton gradient created by the proton gradient across the inner membrane and convert it into rotational motion. Hence, tonB may pull or twist the N-termini of TBDTs to promote transport of substrates into the periplasm. ATP-binding-cassette (ABC) transporters subsequently move the cyanocobalamine through the periplasm and inner membrane.

Properties: The lumen of btuB, a 22-stranded beta-barrel outer membrane protein, is blocked by an N-terminal plug, or cork, domain preventing passive transit of vitamin B12. The binding of vitamin B12 induces an allosteric rearrangement of the plug domain, releasing a conserved motif, the Ton-box into the periplasmic space, where it forms a 1:1 complex. The transmembrane helix at the N-terminus of TonB forms a complex with exbB and exbD, which is necessary, together with an energized IM, for tonB-dependent transport. The membrane surveillance protein, tonB, undergoes high turnover, a second molecule of exbD may occupy its binding space in its absence.

Gene Ontology: cobalamin-transporting ATPase activity (GO:0015420); cobalamin transport (GO:0015889); transmembrane transporter complexin complex (GO:1902495); cell outer membrane (GO:0009279); cobalamin binding (GO:0031419)